Equation: toluene + NADH + O2 + H(+) = 4-methylphenol + NAD(+) + H2O
Left side:
- toluene: CHEBI:17578; formula C7H8, charge 0; SMILES Cc1ccccc1
- NADH [NADH(2−)]: CHEBI:57945; formula C21H27N7O14P2, charge -2; SMILES NC(=O)C1=CN([C@@H]2O[C@H](COP(=O)([O-])OP(=O)([O-])OC[C@H]3O[C@@H](n4cnc5c(N)ncnc54)[C@H](O)[C@@H]3O)[C@@H](O)[C@H]2O)C=CC1
- O2 [dioxygen]: CHEBI:15379; formula O2, charge 0; SMILES O=O
- H(+) [hydron]: CHEBI:15378; formula H, charge 1; SMILES [H+]
Right side:
- 4-methylphenol [p-cresol]: CHEBI:17847; formula C7H8O, charge 0; SMILES Cc1ccc(O)cc1
- NAD(+) [NAD(1−)]: CHEBI:57540; formula C21H26N7O14P2, charge -1; SMILES NC(=O)c1ccc[n+]([C@@H]2O[C@H](COP(=O)([O-])OP(=O)([O-])OC[C@H]3O[C@@H](n4cnc5c(N)ncnc54)[C@H](O)[C@@H]3O)[C@@H](O)[C@H]2O)c1
- H2O [water]: CHEBI:15377; formula H2O, charge 0; SMILES O
Reaction SMILES (left to right): CC1=CC=CC=C1.NC(=O)C1=CN([C@@H]2O[C@H](COP(=O)([O-])OP(=O)([O-])OC[C@H]3O[C@@H](N4C=NC5=C4N=CN=C5N)[C@H](O)[C@@H]3O)[C@@H](O)[C@H]2O)C=CC1.O=O.[H+]>>CC1=CC=C(O)C=C1.NC(=O)C1=CC=C[N+]([C@@H]2O[C@H](COP(=O)([O-])OP(=O)([O-])OC[C@H]3O[C@@H](N4C=NC5=C4N=CN=C5N)[C@H](O)[C@@H]3O)[C@@H](O)[C@H]2O)=C1.[H]O[H]
Status: approved, chemically balanced.

Enzymes curated in Swiss-Prot (3 proteins, 1 organisms):
- Ectopseudomonas mendocina (Pseudomonas mendocina): tmoA (Q00456; experimental; PMID:15240250, PMID:19290655, PMID:19705873, PMID:2019563); tmoB (Q00457; experimental; PMID:15240250, PMID:19290655, PMID:19705873, PMID:2019563); tmoE (Q00460; experimental; PMID:15240250, PMID:19290655, PMID:19705873, PMID:2019563)

Literature: PMID:11297417, PMID:2019563, PMID:22264099, PMID:18479085, PMID:24798294

Enzyme classification: EC 1.14.13.236, toluene 4-monooxygenase
Gene Ontology function: GO:0018638 toluene 4-monooxygenase activity
Cross-references: MetaCyc TOLUENE-4-MONOOXYGENASE-RXN; KEGG R05666
Rhea entry RHEA:41380.
